Organism: Pseudomonas aeruginosa (strain LESB58)

Member: Ureidoglycolate lyase, gene allA (PLES_38961), UniProt B7UW34, EC 4.3.2.3
  (S)-ureidoglycolate = urea + glyoxylate [RHEA:11304]
  Cofactors: Ni(2+)
  Evidence for the pathway: by sequence model

Sub-pathway: (S)-ureidoglycolate from allantoate (aminidohydrolase route)
Step 1 of 1: Probable allantoicase, gene alc (PLES_38951), UniProt B7UW33, EC 3.5.3.4
  allantoate + H2O = (S)-ureidoglycolate + urea [RHEA:11016]
  Evidence for the pathway: by sequence model

Pathway: (S)-allantoin degradation (nitrogen metabolism) in Pseudomonas aeruginosa (strain LESB58).
